Reaction: 2-deoxy-D-ribose [side 1] + H(+) [side 1] + ADP [side 1] + phosphate [side 1] = 2-deoxy-D-ribose [side 2] + ATP [side 1] + H2O [side 1]
Mass and charge balanced. Transport between compartments.

The same reaction in each source database:
- BiGG: ADP C10H12N5O10P2 [cytosol] + H+ [cytosol] + Phosphate [cytosol] + Deoxyribose C5H10O4 [cytosol] = ATP C10H12N5O13P3 [cytosol] + H2O H2O [cytosol] + Deoxyribose C5H10O4 [extracellular]
- ModelSEED: H2O [inside] + ATP [inside] + Thyminose [outside] = ADP [inside] + Phosphate [inside] + H+ [inside] + Thyminose [inside]

Names: Deoxyribose transport via ABC system; monosaccharide-transporting ATPase; 3.6.3.17-RXN.ce.metaexp.2-DEOXYRIBOSE_2-DEOXYRIBOSE; ATP phosphohydrolase (monosaccharide-importing)
EC numbers: 3.6.3.17 (Transferred entry: 7.5.2.8)
Source identifiers: BiGG DRIBabc, ModelSEED rxn05549
MetaNetX MNXR153396
